Organism: Xylella fastidiosa 9a5c
Source: RegPrecise 3
Regulator type: Transcription factor
Regulation mode: repressor
Size: 4 genes in 1 operons
Method: comparative genomics reconstruction; positions are relative to the first gene's start codon

Regulated operons:
Operon trpE-trpG-COG1541-SSF55729
  Site: CGTACTGATGTACCATTACA at -52 (score 5.9)
  trpE (XF1914): Anthranilate synthase, aminase component (EC 4.1.3.27)
  trpG (XF1915): Anthranilate synthase, amidotransferase component (EC 4.1.3.27) @ Para-aminobenzoate synthase, amidotransferase component (EC 2.6.1.85)
  COG1541 (XF1916): Coenzyme F390 synthetase
  SSF55729 (XF1917): Acyl-CoA N-acyltransferase

Regulon: TrpR regulon
Biological process: Tryptophan biosynthesis
Effector: Tryptophan
Regulator family: TrpR
Regulator locus tag: XF1920
Regulog: TrpR - Xanthomonadales
